Candidate Mus musculus genes, from OCR of the figure and alias matching: da, Ereg, Mal, ci, Sha

Caption: AnAc downregulated genes canonical pathway map for MCF-7 cells generated by MetaCore. Networks identified were: 1) SCD, LXRα, Insulin, Norepinephrine, IGF-1; 2) miR-22, CDIP; 3)MALL, NCOA2, E2 cytoplasm, hyaluronic acid extracellular, ESR1 (nuclear); 4) MRLC, CaMK II, STIM1, CARACM1, Ca; 5) uPAR, fibrinogen, BDKRB2, C2b, alpha-X/beta-2 integrin. All objects with the blue circle are downregulated by AnAc. The lines are connections that have been documented in the literature with green lines indicating canonical pathways.
Paper: Transcriptomic response of breast cancer cells to anacardic acid. David J. Schultz, et al. Sci Rep. 2018;8:8063. PMC5966448, F3
Pathway figure: AnAc downregulated genes canonical pathway map for MCF-7 cells generated by MetaCore
